# poly(ADP-ribose) glycohydrolase
KEGG ortholog K07759
Symbol: PARG
EC: 3.2.1.143

Pathways:
- Base excision repair (map03410)

Functional classification:
- Enzymes > 3. Hydrolases > 3.2  Glycosylases > 3.2.1  Glycosidases, i.e. enzymes that hydrolyse O- and S-glycosyl compounds > 3.2.1.143  poly(ADP-ribose) glycohydrolase

Genes in model organisms:
- Homo sapiens (human): PARG
- Mus musculus (house mouse): Parg
- Drosophila melanogaster (fruit fly): Parg
- Caenorhabditis elegans (nematode): parg-1, parg-2
- Arabidopsis thaliana (thale cress): PARG2, TEJ
- Rattus norvegicus (rat): Parg
- Danio rerio (zebrafish): LOC103911968, parga
- Oryza sativa japonica (Japanese rice): 4334754

Cross-references:
- GO: 0004649

References:
- Hanai S et al. Loss of poly(ADP-ribose) glycohydrolase causes progressive neurodegeneration in Drosophila melanogaster. Proc Natl Acad Sci U S A 101:82-6 (2004) doi:10.1073/pnas.2237114100
